One subsystem of iECB_1328, a genome-scale metabolic model of Escherichia coli B str. REL606: 10 reactions and 13 genes.

- L-Alanine <-> D-Alanine in the cytosol. Alanine racemase (EC 5.1.1.1), encoded by dadX or alr. Rhea 20252, 20251; KEGG R00401; MetaNetX MNXR95693.
- D-Alanine + Flavin adenine dinucleotide oxidized + H2O -> Flavin adenine dinucleotide reduced + Ammonium + Pyruvate in the cytosol. D-Amino acid dehydrogenase (EC 1.4.99.1), encoded by dadA. MetaNetX MNXR97073.
- 2-Oxoglutarate + L-Alanine <-> L-Glutamate + Pyruvate in the cytosol. L-alanine transaminase (EC 2.6.1.2), encoded by yfbQ or yfdZ. Rhea 19453, 19455; KEGG R00258; MetaNetX MNXR95698.
- 2-Oxoglutarate + L-Aspartate <-> L-Glutamate + Oxaloacetate in the cytosol. Aspartate transaminase (EC 2.6.1.1), encoded by aspC. Rhea 21824, 21827; KEGG R00355; MetaNetX MNXR96079.
- L-Asparagine + H2O -> L-Aspartate + Ammonium in the periplasm. L-asparaginase (EC 3.5.1.38, 3.5.5.4, 3.5.1.1), encoded by ansB. Rhea 21017, 21019; KEGG R00485; MetaNetX MNXR96056.
- 3-Methyl-2-oxobutanoate + L-Alanine -> Pyruvate + L-Valine in the cytosol. Valine-pyruvate aminotransferase (EC 2.6.1.66), encoded by avtA. Rhea 22915, 22914; KEGG R01215; MetaNetX MNXR105217.
- L-Aspartate -> Fumarate + Ammonium in the cytosol. L-aspartase (EC 4.3.1.1), encoded by aspA. Rhea 16603, 16604; KEGG R00490; MetaNetX MNXR96099.
- L-Asparagine + H2O -> L-Aspartate + Ammonium in the cytosol. L-asparaginase (EC 3.5.1.38, 3.5.5.4, 3.5.1.1), encoded by ansA or ybiK. Rhea 21017, 21019; KEGG R00485; MetaNetX MNXR96056.
- L-Aspartate + ATP + L-Glutamine + H2O -> AMP + L-Asparagine + L-Glutamate + H+ + Diphosphate in the cytosol. Asparagine synthase (glutamine-hydrolysing) (EC 6.3.5.4), encoded by asnB. Rhea 12231, 12229; KEGG R00578; MetaNetX MNXR96059.
- L-Aspartate + ATP + Ammonium -> AMP + L-Asparagine + H+ + Diphosphate in the cytosol. Asparagine synthetase (EC 6.3.1.1, 6.3.5.4), encoded by asnA. Rhea 11372, 11375; KEGG R00483; MetaNetX MNXR96060.

Genes: dadX, alr, yfbQ, yfdZ, aspA, aspC, ansA, ybiK, ansB, asnB, asnA, dadA, avtA

Subsystem: Alanine and Aspartate Metabolism